Signaling cascade of apoptosis in traumatic brain injury (TBI)
Cell Death and Recovery in Traumatic Brain Injury. Yosuke Akamatsu, et al. Neurotherapeutics. 2020 Apr;17(2):446-456. PMC7283441, F1

Signaling cascade of apoptosis in traumatic brain injury (TBI). Extrinsic pathway (red arrows); following TBI, Fas ligand binds to Fas death receptors (FasR) and triggers the recruitment of the death domain protein (DD), which binds to procaspase-8. This complex, death-inducing signaling complex (DISC), activates caspase-8. Activated caspase-8 either results in the cleaving of Bid to truncated active form of Bid (tBid), which integrates the different death pathways at the mitochondrial checkpoint of apoptosis and activates caspase-3. tBid interacts with Bax, which is inhibited by ant-iapoptotic Bcl-2 family proteins, Bcl-2 or Bcl-xL. Interaction of tBid with Bax leads to the opening of mitochondrial transition pores, subsequently releasing cytochrome c (Cytc) or second mitochondria-derived activator of caspase (Smac). Once released into the cytosol, Cytc binds with apoptotic protein-activating factor-1 (Apaf-1) and procaspase-9 to form an apoptosome, which activates caspase-9, leading to caspase-3-dependent cell death. This pathway also interacts microglia activation. Intrinsic pathway (yellow arrows): TBI elevates cytosolic calcium concentration and activates calpains and mediates cleavage of Bid to Bid. At the mitochondrial intermembrane, tBid interacts with apoptotic proteins and induces caspase-3-dependent pathway. In contrast, apoptosis-inducing factor (AIF) or endonuclease G (Endo G) translocates to the nucleus where it mediates DNA damage and cell death in a caspase-independent manner. In addition, nuclear pathways of neuronal apoptosis are activated in response to DNA damage through activation of p53, which interacts with bcl-2 family proteins and precedes Cytc release. Mitogen-activated protein kinases (MAPK) and Akt pathway are also inactivate Bad or Bim, resulting in apoptosis. Furthermore, TBI generate superoxide anions, which also causes DNA damage. Both extrinsic and intrinsic pathway interact via Bid and cause DNA damage leading to apoptosis

Text mining of the figure suggests these Homo sapiens genes: FAS, BAD, BID, BAX, ENDOG
